# ribosome biogenesis protein NSA2
KEGG ortholog K14842
Symbol: NSA2

## Functional classification
  KEGG Orthology (KO) > Brite Hierarchies > Protein families: genetic information processing > Ribosome biogenesis
  Ribosome biogenesis > Eukaryotic type > Pre-60S particles > Other pre-60S particles

## Genes in model organisms
  Homo sapiens (human): NSA2
  Mus musculus (house mouse): Nsa2
  Drosophila melanogaster (fruit fly): Ip259
  Caenorhabditis elegans (nematode): W09C5.1
  Saccharomyces cerevisiae (budding yeast): NSA2
  Arabidopsis thaliana (thale cress): AT5G06360
  Rattus norvegicus (rat): Nsa2
  Danio rerio (zebrafish): nsa2
  Schizosaccharomyces pombe (fission yeast): nsa2
  Oryza sativa japonica (Japanese rice): 4344253

## Cross-references
  COG: COG2007

## References
  Harnpicharnchai P et al. Composition and functional characterization of yeast 66S ribosome assembly intermediates. Mol Cell 8:505-15 (2001) PMID:11583614
  Lebreton A et al. Nsa2 is an unstable, conserved factor required for the maturation of 27 SB pre-rRNAs. J Biol Chem 281:27099-108 (2006) PMID:16861225
